Lipid IV(A) biosynthesis in Aliivibrio salmonicida (strain LFI1238) (Vibrio salmonicida (strain LFI1238))

Class: Glycolipid biosynthesis

Sub-pathway: lipid IV(A) from (3R)-3-hydroxytetradecanoyl-[acyl-carrier-protein] and UDP-N-acetyl-alpha-D-glucosamine
Step 1 of 6: Acyl-[acyl-carrier-protein]--UDP-N-acetylglucosamine O-acyltransferase, gene lpxA (VSAL_I2415), UniProt B6EJW8, EC 2.3.1.129
  a (3R)-hydroxyacyl-[ACP] + UDP-N-acetyl-alpha-D-glucosamine = a UDP-3-O-[(3R)-3-hydroxyacyl]-N-acetyl-alpha-D-glucosamine + holo-[ACP] [RHEA:67812]
  Location: Cytoplasm
  Evidence for the pathway: by sequence model
Step 2 of 6: UDP-3-O-acyl-N-acetylglucosamine deacetylase, gene lpxC (VSAL_I2639), UniProt B6ELH0, EC 3.5.1.108
  a UDP-3-O-[(3R)-3-hydroxyacyl]-N-acetyl-alpha-D-glucosamine + H2O = a UDP-3-O-[(3R)-3-hydroxyacyl]-alpha-D-glucosamine + acetate [RHEA:67816]
  Cofactors: Zn(2+)
  Function: Catalyzes the hydrolysis of UDP-3-O-myristoyl-N-acetylglucosamine to form UDP-3-O-myristoylglucosamine and acetate, the committed step in lipid A biosynthesis.
  Evidence for the pathway: by sequence model
Step 4 of 6: UDP-2,3-diacylglucosamine hydrolase, gene lpxH (VSAL_I1938), UniProt B6EH41, EC 3.6.1.54
  UDP-2-N,3-O-bis[(3R)-3-hydroxytetradecanoyl]-alpha-D-glucosamine + H2O = 2-N,3-O-bis[(3R)-3-hydroxytetradecanoyl]-alpha-D-glucosaminyl 1-phosphate + UMP + 2 H(+) [RHEA:25213]
  Cofactors: Mn(2+)
  Location: Cell inner membrane; Peripheral membrane protein; Cytoplasmic side
  Evidence for the pathway: by sequence model
Step 6 of 6: Tetraacyldisaccharide 4'-kinase, gene lpxK (VSAL_II0734), UniProt B6ES04, EC 2.7.1.130
  a lipid A disaccharide + ATP = a lipid IVA + ADP + H(+) [RHEA:67840]
  Function: Transfers the gamma-phosphate of ATP to the 4'-position of a tetraacyldisaccharide 1-phosphate intermediate (termed DS-1-P) to form tetraacyldisaccharide 1,4'-bis-phosphate (lipid IVA).
  Evidence for the pathway: by sequence model
